FSD1
Organism: Homo sapiens
Identifier: Q9BTV5
Protein name: Fibronectin type III and SPRY domain-containing protein 1

Regulation collected from pathway and interaction resources:
- CDK5 (Cyclin-dependent kinase 5) acts on FSD1 [HPRD, PhosphoPoint; PMID 12154070]
- Binding partners, no direction known: NAP1L1 [HPRD, SPIKE; PMID 16169070]; PPP1R16A [HPRD, SPIKE; PMID 16169070]

Intercellular roles and location: intracellular